Curated chemical-gene interactions, Comparative Toxicogenomics Database
Organism: Mus musculus

Interactions in context:
- [the compound results in increased abundance of beta Carotene] which results in decreased activity of DPP4 protein (PMID 32535096)
- [the compound results in increased abundance of columbamine] which results in decreased activity of DPP4 protein (PMID 32535096)
- [the compound results in increased abundance of coptisine] which results in decreased activity of DPP4 protein (PMID 32535096)
- [the compound results in increased abundance of dimethyl lithospermate B] which results in decreased activity of DPP4 protein (PMID 32535096)
- [the compound results in increased abundance of ginsenoside Rg3] which results in decreased activity of DPP4 protein (PMID 32535096)
- [the compound results in increased abundance of ginsenoside Rg5] which results in decreased activity of DPP4 protein (PMID 32535096)
- [the compound results in increased abundance of ginsenoside Rh4] which results in decreased activity of DPP4 protein (PMID 32535096)
- [the compound results in increased abundance of ginsenoside Rk1] which results in decreased activity of DPP4 protein (PMID 32535096)
- [the compound results in increased abundance of ginsenoside Rk3] which results in decreased activity of DPP4 protein (PMID 32535096)
- [the compound results in increased abundance of ginsenoside Ro] which results in decreased activity of DPP4 protein (PMID 32535096)
- [the compound results in increased abundance of kukoamine B] which results in decreased activity of DPP4 protein (PMID 32535096)
- [the compound results in increased abundance of panaxadiol] which results in decreased activity of DPP4 protein (PMID 32535096)
- [the compound results in increased abundance of salvianolic acid C] which results in decreased activity of DPP4 protein (PMID 32535096)
- [the compound results in increased abundance of tectoridin] which results in decreased activity of DPP4 protein (PMID 32535096)

Compound: Xiao-Ke-An (MeSH C000605226)
